Caption: Hyperglycemia-driven pathways contributing to DSPN. Under hyperglycemic conditions, excess glucose passively enters cells through glucose transporters and is shunted into multiple metabolic pathways. Glucose is converted into sorbitol and fructose via the polyol pathway, generating reactive oxygen species (ROS) and redox imbalance. Increased glucose also promotes the formation of advanced glycation end-products (AGEs), activating their receptor and stimulating NADPH oxidase, NF-κB, and pro-inflammatory cytokines. The hexosamine pathway modifies transcription factors (e.g., Sp1), altering gene expression of factors such as TNF-β. Elevated diacylglycerol (DAG) activates protein kinase C (PKC), influencing cellular responses. Collectively, these intertwined mechanisms lead to oxidative stress, inflammation, and disrupted cellular function. Reprinted/Adapted from ref. [34]
Paper: Muscarinic Receptor Antagonism and TRPM3 Activation as Stimulators of Mitochondrial Function and Axonal Repair in Diabetic Sensorimotor Polyneuropathy. Sanjana Chauhan, et al. Int J Mol Sci. 2025 Aug;26(15). PMC12347734, F1
Pathway figure: Hyperglycemia-driven pathways contributing to DSPN
